(Gal)3 (GlcNAc)5 (Man)3 (Neu5Ac)3
KEGG glycan G05700

Properties:
Mass: 2880.6
Composition: (Gal)3 (GlcNAc)5 (Man)3 (Neu5Ac)3

Cross-references:
CCSD
GlyTouCan: G63919RG
JCGGDB: JCGG-STR011859
